EC 1.1.1.4, (R,R)-butanediol dehydrogenase (SABIO-RK enzyme)
Other names: (R)-2,3-butanediol dehydrogenase; (R,R)-butane-2,3-diol:NAD+ oxidoreductase; butyleneglycol dehydrogenase; D-butanediol dehydrogenase; D-(-)-butanediol dehydrogenase; butylene glycol dehydrogenase; diacetyl (acetoin) reductase; D-aminopropanol dehydrogenase; D-aminopropanol dehydrogenase; 1-amino-2-propanol dehydrogenase; 2,3-butanediol dehydrogenase; D-1-amino-2-propanol dehydrogenase; (R)-diacetyl reductase; D-1-amino-2-propanol:NAD+ oxidoreductase; 1-amino-2-propanol oxidoreductase; aminopropanol oxidoreductase
Class: Oxidoreductases > Acting on the CH-OH group of donors > With NAD(+) or NADP(+) as acceptor

Reactions measured:
- NAD+ + (R,R)-Butane-2,3-diol <-> NADH + H+ + (R)-Acetoin
- NADH + H+ + Acetoin <-> NAD+ + 2,3-Butanediol
- H+ + NADPH + Acetoin <-> NADP+ + 2,3-Butanediol
- NAD+ + erythro-2,3-Butanediol <-> NADH + H+ + Acetoin
- NAD+ + threo-2,3-Butanediol <-> NADH + H+ + Acetoin
- NAD+ + erythro-2,3-Butanediol <-> NADH + H+ + (S)-Acetoin
- NAD+ + 1,2-Butanediol <-> Unknown + NADH + H+